Vanillin (cpd00561) in ModelSEED biochemistry

formula C8H8O3, charge 0, mass 152.0; SMILES COc1cc(C=O)ccc1O; InChIKey MWOOGOJBHIARFG-UHFFFAOYSA-N

Synonyms: 3-methoxy-4-hydroxybenzaldehyde; 4-Hydroxy-3-methoxy-benzaldehyde; 4-Hydroxy-3-methoxybenzaldehyde; 4-formyl-2-methoxyphenol; 4-hydroxy-3-methoxybenzaldehyde; 4-hydroxy-m-anisaldehyde; Vanillaldehyde; methylprotocatechuic aldehyde

KEGG C00755; MetaCyc VANILLIN; ChEBI 18346; BiGG vanln

Formed in:
- O2 + 1,2-Bis(4-hydroxy-3-methoxyphenyl)ethylene => 2 Vanillin (rxn00034, EC 1.13.11.43)
- O2 + Vanillyl alcohol => H2O2 + Vanillin (rxn02065, EC 1.1.3.38)
- 4-Hydroxy-3-methoxyphenyl-beta-hydroxypropionyl-CoA <=> Acetyl-CoA + Vanillin (rxn04025, EC 4.1.2.41)
- Vanillylamine => Vanillin (rxn12107)
- H2O + Feruloyl-CoA <=> Acetyl-CoA + Vanillin (rxn12677, EC 4.1.2.41)
- Vanillin [inside] <=> Vanillin [outside] (rxn12817)
- H+ [outside] + Vanillin [outside] <=> H+ [inside] + Vanillin [inside] (rxn12819)
- S-Adenosyl-L-methionine + Protocatechualdehyde <=> S-Adenosyl-homocysteine + H+ + Vanillin (rxn25203, EC 2.1.1.-)
- O2 + (2E)-3-{4-hydroxy-3-[(E)-2-(4-hydroxy-3-methoxyphenyl)ethenyl]-5-methoxyphenyl}prop-2-enoate => Vanillin + 5-formylferulate (rxn40796)
- 5-(4-hydroxy-3-methoxyphenyl)-4-(hydroxymethyl)oxolane-3-carboxylate <=> Vanillin + UNKNOWN (rxn44119)
- H2O2 + 1-(4-hydroxy-3-methoxyphenyl)-2-(2-methoxyphenoxy)propane-1,3-diol => H2O + Glycolaldehyde + Vanillin + Guaiacol (rxn45935)
- 4-hydroxy-4-(4-hydroxy-3-methoxyphenyl)-tetrahydrofuro[3,4-c]furan-1-one <=> Vanillin + UNKNOWN (rxn46400)
- O2 + 1,2-bis(4-hydroxy-3-methoxyphenyl)ethylene => 2 Vanillin (rxn49405)
- O2 + Isoeugenol => Acetaldehyde + Vanillin (rxn54400)
- NADP + Vanillyl alcohol <=> NADPH + H+ + Vanillin (rxn59004)
Consumed in:
- NADH + O2 + Vanillin => H2O + NAD + Vanillate (rxn03585, EC 1.2.3.9)
- H2O + NAD + Vanillin => NADH + 2 H+ + Vanillate (rxn03969, EC 1.2.1.67)
- H+ + Vanillin + Aminated-Amine-Donors <=> Vanillylamine + Deaminated-Amine-Donors (rxn25237, EC 2.6.1.-)
- GABA + Vanillin <=> 4-Oxobutanoate + Vanillylamine (rxn39901)
- H2O + O2 + Vanillin => H2O2 + H+ + Vanillate (rxn54583)
- L-Alanine + Vanillin <=> Pyruvate + Vanillylamine (rxn55540)